MNXR202954: reaction in the MetaNetX namespace

Reaction: S-methyl-(E)-thiourocanate (MNXM1410615) + H2O (WATER) = S-methyl-thiohydantoin-5-propanoate (MNXM1410616)
Mass and charge balanced.
Compounds:
- S-methyl-(E)-thiourocanate (MNXM1410615; chebi:229683), C7H7N2O2S, charge -1, SMILES CSC1=NC(/C=C/C(=O)[O-])=CN1
- H2O (WATER; mnx:WATER), H2O, charge 0, SMILES [H]O[H]
- S-methyl-thiohydantoin-5-propanoate (MNXM1410616; chebi:229685), C7H9N2O3S, charge -1, SMILES CSC1=NC(CCC(=O)[O-])=C(O)N1

The same reaction in each source database:
- Rhea 79039: S-methyl-(E)-thiourocanate + H2O = S-methyl-thiohydantoin-5-propanoate
